Text mining of the figure suggests these Homo sapiens genes: ERBB3, MAPK3, ERBB2, MAPK1, MAPK14, MAPK12, MAPK13, RPS6KA1, MAPK11, RPS6KA4

Caption: Schematic representation for the role of free tRNALeu. Under amino acid starvation condition, free tRNALeu interacts with EBP1 and enhances the activation of ErbB2/ErbB2 pathway. Finally, the downstream signaling mediated by RSK1/MSK2 facilitates cancer cell proliferation.
Paper: Transfer-RNA-mediated enhancement of ribosomal proteins S6 kinases signaling for cell proliferation. Nam Hoon Kwon, et al. RNA Biol. 2018;15(4-5):635-648. PMC6103689, Figure 7
Pathway figure: Role of free tRNALeu
